Ortholog: Marseillevirus putative Vsr/MutH/archaeal HJR family endonuclease
KEGG ortholog K27527
